Tryptophanyl-tRNA synthetase, mitochondrial (MSW1, YDR268W, UniProt P04803); also called Tryptophan--tRNA ligase, TrpRS

Organism: Saccharomyces cerevisiae S288C
EC: 6.1.1.2
Location: Mitochondrion matrix
General function: Involved in nucleotide binding
Specific function: ATP + L-tryptophan + tRNA(Trp) = AMP + diphosphate + L-tryptophyl-tRNA(Trp)

Pathways:
Tryptophan metabolism (PW002442); Tryptophan metabolism (ec00380)

Reactions:
Adenosine triphosphate + tRNA(Trp) + L-Tryptophan => Adenosine monophosphate + Pyrophosphate + Trp-tRNA(Trp)

Metabolites:
Adenosine monophosphate; Adenosine triphosphate; L-Tryptophan; Pyrophosphate

Gene Ontology:
Component: cell part; intracellular part; cytoplasm
Function: nucleoside binding; purine nucleoside binding; adenyl nucleotide binding; tryptophan-tRNA ligase activity; adenyl ribonucleotide binding; ATP binding; ligase activity, forming carbon-oxygen bonds; ligase activity, forming aminoacyl-tRNA and related compounds; aminoacyl-tRNA ligase activity; catalytic activity; nucleotide binding; ligase activity; binding
Process: cellular macromolecule biosynthetic process; translation; tryptophanyl-tRNA aminoacylation; metabolic process; cellular macromolecule metabolic process; macromolecule metabolic process; RNA metabolic process; ncRNA metabolic process; tRNA metabolic process; biosynthetic process; tRNA aminoacylation; tRNA aminoacylation for protein translation; macromolecule biosynthetic process

References:
PMID 2999114, PMID 1525855, PMID 9169867, PMID 14562095, PMID 14562106, PMID 14576278, PMID 16823961